Complex: bZIP transcription factor complex, BACH2-MAFF
Organism: Homo sapiens
Complex Portal accession: CPX-2484
Assembly: Heterodimer

Transcription factor complex which binds to a specific DNA consensus sequence to regulate transcription. The DNA recognition sequence depends on the composition of the bZIP dimer with the complex either binding to the preferred region of one of the partners or to a novel bZIP cognate site. Acts as a transcriptional repressor binding to the MARE (Maf recognition element) site in gene promoters during specific stages of B-cell development and in neuronal cells.

Properties: Dimerization is mediated by the basic leucine-zipper (bZIP) 60-80 amino acid domain, consisting of a highly conserved DNA binding basic region and a more diversified leucine zipper dimerization region. The latter domain adopts an alpha helical structure where leucine, or leucine-like, side chains line up on the same side of the helix and interact with the alpha helix of the leucine zipper of the other family member to enable dimer formation. DNA binding specificity appears to be linked to low-affinity binding sites which guide transcription factors to their cognate target sites.

Gene Ontology: RNA polymerase II transcription regulator complex (GO:0090575); DNA-binding transcription repressor activity, RNA polymerase II-specific (GO:0001227); negative regulation of transcription by RNA polymerase II (GO:0000122); RNA polymerase II transcription regulatory region sequence-specific DNA binding (GO:0000977); nucleus (GO:0005634)

Components:
1. BACH2 (Transcription regulator protein BACH2, UniProt Q9BYV9), 1 copy
2. MAFF (Transcription factor MafF, UniProt Q9ULX9), 1 copy

Evidence: physical interaction evidence used in manual assertion (ECO:0000353); intact:EBI-26589991
References: PMID 27052415, PMID 28186491, PMID 23661758